thyronamine + iodide + A + H(+) = 3-iodothyronamine + AH2
Rhea reaction RHEA:83819

Participants:
- thyronamine [thyronamine(1+)]: CHEBI:233334; formula C14H16NO2, charge 1; SMILES [NH3+]CCc1ccc(Oc2ccc(O)cc2)cc1
- iodide: CHEBI:16382; formula I, charge -1; SMILES [I-]
- A [hydrogen acceptor]: CHEBI:13193; formula R, charge 0; SMILES *
- H(+) [hydron]: CHEBI:15378; formula H, charge 1; SMILES [H+]
- 3-iodothyronamine [3-iodothyronamine(1+)]: CHEBI:231647; formula C14H15INO2, charge 1; SMILES [NH3+]CCc1ccc(Oc2ccc(O)cc2)c(I)c1
- AH2 [hydrogen donor]: CHEBI:17499; formula H2R, charge 0; SMILES [H]*[H]
Reaction SMILES (left to right): [NH3+]CCC1=CC=C(OC2=CC=C(O)C=C2)C=C1.[I-].*.[H+]>>[NH3+]CCC1=CC(I)=C(OC2=CC=C(O)C=C2)C=C1.[H]*[H]
Status: approved, chemically balanced.
Cross-references: MetaCyc RXN-12049

Enzymes curated in Swiss-Prot (10 proteins, 10 organisms):
- Homo sapiens (Human): DIO3, Thyroxine 5-deiodinase (P55073; physiological direction right-to-left; experimental; PMID:18339710)
- Aquarana catesbeiana (American bullfrog) (Rana catesbeiana): dio3, Thyroxine 5-deiodinase (P49898; physiological direction right-to-left; by similarity)
- Bos taurus (Bovine): DIO3, Thyroxine 5-deiodinase (Q5I3B1; physiological direction right-to-left; by similarity)
- Gallus gallus (Chicken): DIO3, Thyroxine 5-deiodinase (O42412; physiological direction right-to-left; by similarity)
- Mus musculus (Mouse): Dio3, Thyroxine 5-deiodinase (Q91ZI8; physiological direction right-to-left; by similarity)
- Ovis aries (Sheep): DIO3, Thyroxine 5-deiodinase (Q6DN07; physiological direction right-to-left; by similarity)
- Rattus norvegicus (Rat): Dio3, Thyroxine 5-deiodinase (P49897; physiological direction right-to-left; by similarity)
- Sparus aurata (Gilthead sea bream): dio3, Thyroxine 5-deiodinase (A7YD35; physiological direction right-to-left; by similarity)
- Sus scrofa (Pig): DIO3, Thyroxine 5-deiodinase (Q6QN11; physiological direction right-to-left; by similarity)
- Xenopus laevis (African clawed frog): dio3, Thyroxine 5-deiodinase (P49899; physiological direction right-to-left; by similarity)

Literature: PMID:18339710
